(3-methylbenzyl)succinyl-CoA (cpd22031) in ModelSEED biochemistry

formula C33H43N7O19P3S, charge -5, mass 971.0; SMILES Cc1cccc(CC(CC(=O)[O-])C(=O)SCCNC(=O)CCNC(=O)[C@H](O)C(C)(C)COP(=O)([O-])OP(=O)([O-])OC[C@H]2O[C@@H](n3cnc4c(N)ncnc43)[C@H](O)[C@@H]2OP(=O)([O-])[O-])c1; InChIKey OQNWWRUKIDSNIG-ANHZDMDASA-I

Synonyms: 3-methylbenzylsuccinyl-CoA

MetaCyc 3-METHYLBENZYLSUCCINYL-COA

Formed in:
- Succinyl-CoA + (3-methylbenzyl)succinate <=> Succinate + (3-methylbenzyl)succinyl-CoA (rxn25563)
Consumed in:
- (3-methylbenzyl)succinyl-CoA + Acceptor <=> (3-methylphenyl)itaconyl-CoA + Donor-H2 (rxn25570)